A human signalling or metabolic network element (an asterisk marks a variant)

Definition
[Non-small cell lung cancer] Sotorasib -| KRAS*

Steps
1) [Non-small cell lung cancer] Sotorasib ([nt06266] Sotorasib (JAN/USAN)) inhibits KRAS*.

Variants
- 3845v1  KRAS mutation (G12C)

Perturbants
- D12055  Sotorasib

Genes
- KRAS; KRAS proto-oncogene, GTPase (GeneID 3845)

The network described above: KRAS mutation inhibitor
KEGG network element N10027, Homo sapiens
Type: Drug target
